Streptosactin biosynthetic gene cluster from Streptococcus thermophilus JIM 8232 (MIBiG BGC0003251)

Organism: Streptococcus thermophilus JIM 8232 (NCBI taxon 1051074)
Biosynthetic class: ribosomal, RiPP (RiPP type Sactipeptide; peptidases 66899678; precursor peptide gggA, core NASCGPSHSCGGGR; thioether crosslink between residues 4 and 7; thioether crosslink between residues 10 and 13)
Locus: NZ_LR822015.1, positions 1717597-1721433. Evidence linking the locus to the compound: Heterologous expression [doi:10.1021/jacs.0c05546]
Annotation: completeness unknown, quality questionable.

Compounds
- Streptosactin: C127H193N31O32S4, 1284.4724 Da; SMILES C[C@H](NC(=O)[C@@H](N)CC(N)=O)C(=O)N[C@@H](CO)C(=O)N[C@H]1CSC(CO)(C(=O)N[C@@H](CC2=CN=C[NH]2)C(=O)N[C@@H](CO)C(=O)NC2CSC(C(=O)N[C@@H](CCCN=C(N)N)C(=O)O)NC(=O)CNC(=O)CNC2=O)NC(=O)[C@@H]2CCCN2C(=O)CNC1=O; bioactivity: Antibiotic (antibacterial); structure evidence: NMR [doi:10.1021/jacs.0c05546]; MS/MS [doi:10.1021/jacs.0c05546]; database ids npatlas:NPA032979

Enzyme order: gggA -> gggB -> gggC => Streptosactin (C[C@H](NC(=O)[C@@H](N)CC(N)=O)C(=O)N[C@@H](CO)C(=O)N[C@H]1CSC(CO)(C(=O)N[C@@H](CC2=CN=C[NH]2)C(=O)N[C@@H](CO)C(=O)NC2CSC(C(=O)N[C@@H](CCCN=C(N)N)C(=O)O)NC(=O)CNC(=O)CNC2=O)NC(=O)[C@@H]2CCCN2C(=O)CNC1=O) [doi:10.1021/jacs.0c05546]

References: doi:10.1021/jacs.0c05546